Organism: Homo sapiens
Assembly: Heterotrimer

Components:
1. COL4A1 (Collagen alpha-1(IV) chain, UniProt P02462), 2 copies
2. COL4A2 (Collagen alpha-2(IV) chain, UniProt P08572), 1 copy

Reactome: R-HSA-215992, R-HSA-2127348, R-HSA-2468115
PDB structures: 1li1
Evidence: physical interaction evidence used in manual assertion (ECO:0000353); intact:EBI-2535681
References: PMID 1916105, PMID 17876790, PMID 12011424

Complex: Collagen type IV trimer variant 1
Complex Portal accession: CPX-1723
Also called: Type IV collagen variant I

Basement membranes are formed by a fine network of collagen IV fibres that are laced together and entrap large associated molecules.

Properties: This assembly process requires lateral interactions between triple helices at two levels. In the short N-terminal triple-helical 7S domain, four triple helical domains from four different molecules assemble head to tail to form the structure known as a spider whose legs are made of a long triple helical region made of several triple helical domains interrupted by short nontriple helical sequences. In the tissue the molecules interact laterally by this region in a staggered fashion. Finally, interactions of nontriple helical COOH-terminal NC1 domains (IPR001442) to form dimers are responsible for tail-to-tail binding of type IV molecules.

Gene Ontology: collagen fibril organization (GO:0030199); collagen type IV trimer (GO:0005587); extracellular matrix structural constituent (GO:0005201)